Curated chemical-gene interactions, Comparative Toxicogenomics Database
Organism: Mus musculus

Effects on cell and tissue processes:
- the compound inhibits the reaction [[tetramethyl-p-phenylenediamine co-treated with Ascorbic Acid] results in increased mitochondrial electron transport, cytochrome c to oxygen], in Brain, Mitochondria (PMID 34089800)
- the compound inhibits the reaction [[[tetramethyl-p-phenylenediamine co-treated with Ascorbic Acid] results in increased mitochondrial electron transport, cytochrome c to oxygen] which results in increased positive regulation of mitochondrial membrane potential], in Brain, Mitochondria (PMID 34089800)
- the compound inhibits the reaction [Succinic Acid results in increased positive regulation of mitochondrial ATP synthesis coupled electron transport], in Brain, Mitochondria (PMID 34089800)
- the compound inhibits the reaction [[Succinic Acid results in increased positive regulation of mitochondrial ATP synthesis coupled electron transport] which results in increased positive regulation of mitochondrial membrane potential], in Brain, Mitochondria (PMID 34089800)
- the compound promotes the reaction [Calcium results in increased positive regulation of mitochondrial membrane permeability], in Mitochondria, Liver (PMID 34089800)

Compound: Anabasine (MeSH D000691)
